Reaction: 19-octacosenal (MNXM33829) + NADP(+) (MNXM5) + H2O (WATER) = octacosanoic acid (MNXM62506) + NADPH (MNXM738702)
Not balanced or not checked.
Compounds:
- 19-octacosenal (MNXM33829; metacycM:CPD-8464), C28H54O, charge 0, SMILES CCCCCCCC/C=C/CCCCCCCCCCCCCCCCCC=O
- NADP(+) (MNXM5; chebi:58349), C21H25N7O17P3, charge -3, SMILES NC(=O)C1=CC=C[N+]([C@@H]2O[C@H](COP(=O)([O-])OP(=O)([O-])OC[C@H]3O[C@@H](N4C=NC5=C4N=CN=C5N)[C@H](OP(=O)([O-])[O-])[C@@H]3O)[C@@H](O)[C@H]2O)=C1
- H2O (WATER; mnx:WATER), H2O, charge 0, SMILES [H]O[H]
- octacosanoic acid (MNXM62506; chebi:31001), C28H56O2, charge 0, SMILES CCCCCCCCCCCCCCCCCCCCCCCCCCCC(=O)O
- NADPH (MNXM738702; chebi:57783), C21H26N7O17P3, charge -4, SMILES NC(=O)C1=CN([C@@H]2O[C@H](COP(=O)([O-])OP(=O)([O-])OC[C@H]3O[C@@H](N4C=NC5=C4N=CN=C5N)[C@H](OP(=O)([O-])[O-])[C@@H]3O)[C@@H](O)[C@H]2O)C=CC1

The same reaction in each source database:
- ModelSEED: H2O + NADP + 19-octacosenal = NADPH + montanate

Names: aldehyde dehydrogenase [NAD(P)+]; ALDEHYDE-DEHYDROGENASE-NADORNOP+-RXN.c.metaexp.CPD-7833_CPD-8464_NADP_NADPH; ALDH; aldehyde:NAD(P)+ oxidoreductase; aldehyde dehydrogenase [NAD(P)(+)]
EC numbers: 1.2.1.5 (aldehyde dehydrogenase [NAD(P)(+)])
Source identifiers: ModelSEED rxn36525
MetaNetX MNXR181839
